Type: protein
Organism: Homo sapiens

Targets:
- [this protein] up-regulates the activity of GNA15 by binding. PMID 37742189
- [this protein] up-regulates the activity of GNAS by binding. PMID 37742189

Regulator: PTH2R
Identifier: P49190
Protein name: Parathyroid hormone 2 receptor